MNXR195010: aralkylamine N-acetyltransferase

Reaction: acetyl-CoA + 6-Fluorotryptamine = N-Acetyl-6-Fluorotryptamine + CoA
Not balanced or not checked.
Compounds:
- acetyl-CoA (MNXM1104266; chebi:57288), C23H34N7O17P3S, charge -4, SMILES CC(=O)SCCNC(=O)CCNC(=O)[C@H](O)C(C)(C)COP(=O)([O-])OP(=O)([O-])OC[C@H]1O[C@@H](N2C=NC3=C2N=CN=C3N)[C@H](O)[C@@H]1OP(=O)([O-])[O-]
- 6-Fluorotryptamine (MNXM1137337; sabiorkM:31719)
- N-Acetyl-6-Fluorotryptamine (MNXM1137336; sabiorkM:31718)
- CoA (MNXM727276; chebi:57287), C21H32N7O16P3S, charge -4, SMILES CC(C)(COP(=O)([O-])OP(=O)([O-])OC[C@H]1O[C@@H](N2C=NC3=C2N=CN=C3N)[C@H](O)[C@@H]1OP(=O)([O-])[O-])[C@@H](O)C(=O)NCCC(=O)NCCS
EC numbers: 2.3.1.87 (aralkylamine N-acetyltransferase)

The same reaction in each source database:
- SABIO-RK 15589: Acetyl-CoA + 6-Fluorotryptamine = Coenzyme A + N-Acetyl-6-Fluorotryptamine
